Possible Homo sapiens genes, matched automatically to the figure's text: TRAT1, LAT, USP12, USP46
Possible Mus musculus genes, matched automatically to the figure's text: Trat1, Lat, Usp12, Usp46

Caption: Proposed model for Usp12 function in the pathway of TCR signaling. A model for Usp12 function in TCR activation is illustrated. Following TCR engagement, protein tyrosine kinases are activated, resulting in phosphorylation of CD3 modules and further activation of downstream kinases and phosphorylation events. Phosphorylated LAT and SLP-76 associate with other adaptors, such as Trat1, Grb2, and PLCγ, resulting in formation of a multimeric complex. TCR and adaptor molecules, such as LAT, Trat1, and SLP-76, are constitutively monoubiquitylated to undergo internalization and recycling or degradation from the lysosomes. During TCR engagement and activation, Usp12 is translocated into the cytosol and deubiquitylates its substrates to stabilize the TCR signaling complex at the plasma membrane. In the absence of Usp12, formation of the multimeric complex at the plasma membrane is significantly diminished owing to reduced expression of adaptor molecules as well as the TCR, resulting in inhibition of NFκB and NFAT.
Paper: Usp12 stabilizes the T-cell receptor complex at the cell surface during signaling. Akhee S. Jahan, et al. Proc Natl Acad Sci U S A. 2016 Feb 9;113(6):E705-E714. PMC4760780, F7
Pathway figure: Proposed model for Usp12 function in the pathway of TCR signaling
